Organism: Homo sapiens

Ligands in cell-cell communication lists:
ADM2 (Protein ADM2): listed by CellTalkDB, LIANA consensus, LRdb, NicheNet v1, NicheNet v2, OmniPath ligrecextra; predicted; PMID 32196115
CGA (Glycoprotein hormones alpha chain): listed by CellTalkDB, LIANA consensus, LRdb, NicheNet v1, NicheNet v2, OmniPath ligrecextra; predicted; PMID 32196115
FSHB (Follitropin subunit beta): listed by CellTalkDB, LIANA consensus, LRdb, NicheNet v1, NicheNet v2, OmniPath ligrecextra; predicted; PMID 32196115
GHRH (Somatoliberin): listed by CellTalkDB, LIANA consensus, LRdb, NicheNet v1, NicheNet v2, OmniPath ligrecextra; predicted; PMID 32196115
INSL3 (Insulin-like 3): listed by CellTalkDB, LIANA consensus, LRdb, NicheNet v1, NicheNet v2, OmniPath ligrecextra; predicted; PMID 32196115
LHB (Lutropin subunit beta): listed by CellTalkDB, LIANA consensus, LRdb, NicheNet v1, NicheNet v2, OmniPath ligrecextra; predicted; PMID 32196115
PTH (Parathyroid hormone): listed by CellTalkDB, LIANA consensus, LRdb, NicheNet v1, NicheNet v2, OmniPath ligrecextra; predicted; PMID 32196115
PTHLH (Parathyroid hormone-related protein): listed by CellTalkDB, LIANA consensus, LRdb, NicheNet v1, NicheNet v2, OmniPath ligrecextra; predicted; PMID 32196115
SCT (Secretin): listed by CellTalkDB, LIANA consensus, LRdb, NicheNet v1, NicheNet v2, OmniPath ligrecextra; predicted; PMID 32196115
TSHB (Thyrotropin subunit beta): listed by CellTalkDB, LIANA consensus, LRdb, NicheNet v1, NicheNet v2, OmniPath ligrecextra; predicted; PMID 32196115
ADCYAP1 (Pituitary adenylate cyclase-activating polypeptide): listed by CellTalkDB, LIANA consensus, LRdb, NicheNet v1, OmniPath ligrecextra; predicted; PMID 32196115
ADM (Pro-adrenomedullin): listed by CellTalkDB, LIANA consensus, LRdb, NicheNet v1, OmniPath ligrecextra; predicted; PMID 32196115
AVP (Vasopressin-neurophysin 2-copeptin): listed by CellTalkDB, LIANA consensus, LRdb, NicheNet v1, OmniPath ligrecextra; predicted; PMID 32196115
CALCA (Calcitonin gene-related peptide 1): listed by CellTalkDB, LIANA consensus, LRdb, NicheNet v1, OmniPath ligrecextra; predicted; PMID 32196115
CALCB (Calcitonin gene-related peptide 2): listed by CellTalkDB, LIANA consensus, LRdb, NicheNet v1, OmniPath ligrecextra; predicted; PMID 32196115
CRH (Corticotropin-releasing hormone): listed by CellTalkDB, LIANA consensus, LRdb, NicheNet v1, OmniPath ligrecextra; predicted; PMID 32196115
GCG (Pro-glucagon): listed by CellTalkDB, LIANA consensus, LRdb, NicheNet v1, OmniPath ligrecextra; predicted; PMID 32196115
GIP (Gastric inhibitory polypeptide): listed by CellTalkDB, LIANA consensus, LRdb, NicheNet v1, OmniPath ligrecextra; predicted; PMID 32196115
IAPP (Islet amyloid polypeptide): listed by CellTalkDB, LIANA consensus, LRdb, NicheNet v1, OmniPath ligrecextra; predicted; PMID 32196115
NPS (Neuropeptide S): listed by CellTalkDB, LIANA consensus, LRdb, NicheNet v2, OmniPath ligrecextra; PMID 32196115
POMC (Pro-opiomelanocortin): listed by CellTalkDB, LIANA consensus, LRdb, NicheNet v1, OmniPath ligrecextra; predicted; PMID 32196115
PTH2 (Tuberoinfundibular peptide of 39 residues): listed by CellTalkDB, LIANA consensus, LRdb, NicheNet v2, OmniPath ligrecextra; PMID 32196115
RLN2 (Prorelaxin H2): listed by CellTalkDB, LIANA consensus, LRdb, NicheNet v1, OmniPath ligrecextra; predicted; PMID 32196115
RLN3 (Relaxin-3): listed by CellTalkDB, LIANA consensus, LRdb, NicheNet v1, OmniPath ligrecextra; predicted; PMID 32196115
VIP (VIP peptides): listed by CellTalkDB, LIANA consensus, LRdb, NicheNet v1, OmniPath ligrecextra; predicted; PMID 32196115
(-)-Morphine: listed by MetaLinksDB; metabolite binding; score 382
2-Arachidonyl Glycerol ether: listed by MetaLinksDB; metabolite binding; score 205
5b-Cholestane-3a,7a,12a,23R,25-pentol: listed by MetaLinksDB; metabolite activation
Acetaldehyde: listed by MetaLinksDB; metabolite binding; score 322
Adenosine: listed by MetaLinksDB; metabolite binding; score 237
Alfentanil: listed by MetaLinksDB; metabolite binding; score 273
Amitriptyline: listed by MetaLinksDB; metabolite binding; score 286
Amoxapine: listed by MetaLinksDB; metabolite binding; score 214
Amphetamine: listed by MetaLinksDB; metabolite binding; score 275
Anandamide: listed by MetaLinksDB; metabolite binding; score 211
Carvedilol: listed by MetaLinksDB; metabolite binding; score 274
Chlorpromazine: listed by MetaLinksDB; metabolite binding; score 267
Ciprofloxacin: listed by MetaLinksDB; metabolite binding; score 282
Clenbuterol: listed by MetaLinksDB; metabolite binding; score 276
Cyclohexylamine: listed by MetaLinksDB; metabolite binding; score 307
D-Mannose: listed by MetaLinksDB; metabolite binding; score 322
Desipramine: listed by MetaLinksDB; metabolite binding; score 280
Dodecanoic acid: listed by MetaLinksDB; metabolite activation
Dopamine: listed by MetaLinksDB; metabolite binding; score 274
Glycine: listed by MetaLinksDB; metabolite binding; score 283
Histamine: listed by MetaLinksDB; metabolite binding; score 374; metabolite activation
Norepinephrine: listed by MetaLinksDB; metabolite binding; score 249
Nortriptyline: listed by MetaLinksDB; metabolite binding; score 286
Oxymetazoline: listed by MetaLinksDB; metabolite binding; score 270
PA(16:0/16:0): listed by MetaLinksDB; metabolite binding; score 322
PE(16:0/16:0): listed by MetaLinksDB; metabolite binding; score 322
Palmitic acid: listed by MetaLinksDB; metabolite binding; score 467; metabolite activation
Polyoxyethylene 40 monostearate: listed by MetaLinksDB; metabolite binding; score 287
Prazosin: listed by MetaLinksDB; metabolite binding; score 366
Prostaglandin E1: listed by MetaLinksDB; metabolite binding; score 271
Prostaglandin E2: listed by MetaLinksDB; metabolite binding; score 309
RLN1 (Prorelaxin H1): listed by NicheNet v1; predicted
Retinal: listed by MetaLinksDB; metabolite binding; score 322
Serotonin: listed by MetaLinksDB; metabolite binding; score 310
Tamsulosin: listed by MetaLinksDB; metabolite binding; score 325
Thioproperazine: listed by MetaLinksDB; metabolite binding; score 275
Thymidine: listed by MetaLinksDB; metabolite binding; score 205
Trazodone: listed by MetaLinksDB; metabolite binding; score 209
Trehalose: listed by MetaLinksDB; metabolite binding; score 454
Undecanoic acid: listed by MetaLinksDB; metabolite activation
Valsartan: listed by MetaLinksDB; metabolite binding; score 417; metabolite activation
beta-Ionone: listed by MetaLinksDB; metabolite binding; score 322

Receptor: GPR84
Protein name: G protein-coupled receptor 84